MNXR180145: TR_met186_c_m

Reaction: 2-oxoglutaramate [side 1] = 2-oxoglutaramate [side 2]
Mass and charge balanced. Transport between compartments.
Compounds:
- 2-oxoglutaramate (MNXM1091725; chebi:16769), C5H6NO4, charge -1, SMILES NC(=O)CCC(=O)C(=O)[O-]

The same reaction in each source database:
- ModelSEED rxn32346 (TR_met186_c_m): 2-Oxoglutaramate [inside] = 2-Oxoglutaramate [outside]
